Xylan degradation in Thermoclostridium stercorarium (Clostridium stercorarium)

Class: Glycan degradation

Member: Endo-1,4-beta-xylanase A, gene xynA, UniProt Q8GJ44, EC 3.2.1.8
  Endohydrolysis of (1->4)-beta-D-xylosidic linkages in xylans.
  Location: Secreted
Member: Endo-1,4-beta-xylanase A, gene xynA, UniProt P33558, EC 3.2.1.8
  Endohydrolysis of (1->4)-beta-D-xylosidic linkages in xylans.
Member: Thermostable celloxylanase, gene xynB, UniProt P40942, EC 3.2.1.4, 3.2.1.8
  Endohydrolysis of (1->4)-beta-D-glucosidic linkages in cellulose, lichenin and cereal beta-D-glucans.
  Endohydrolysis of (1->4)-beta-D-xylosidic linkages in xylans.
